MFF
Type: protein
Organism: Homo sapiens
Identifier: Q9GZY8
Protein name: Mitochondrial fission factor

Curated causal relations that act on it:
1. AMPK (complex: PRKAB2, PRKAG1, PRKAA2, PRKAA1, PRKAG3, PRKAG2, PRKAB1) up-regulates the activity of MFF by phosphorylation at Ser172 (GQLVRNDsLWHRSDS), Ser155 (GRLKRERsMSENAVR).
  Evidence (PMID 26816379; Homo sapiens, U2-OS cell): A screen for substrates of AMPK identified mitochondrial fission factor (MFF), a mitochondrial outer-membrane receptor for DRP1, the cytoplasmic guanosine triphosphatase that catalyzes mitochondrial fission.
2. PRKAA1 (5'-AMP-activated protein kinase catalytic subunit alpha-1) up-regulates the activity of MFF by phosphorylation at Ser172 (GQLVRNDsLWHRSDS), Ser155 (GRLKRERsMSENAVR).
  Evidence (PMID 26816379; Homo sapiens): A screen for substrates of AMPK identified mitochondrial fission factor (MFF), a mitochondrial outer-membrane receptor for DRP1, the cytoplasmic guanosine triphosphatase that catalyzes mitochondrial fission.
3. PRKD1 (Serine/threonine-protein kinase D1) up-regulates the activity of MFF by phosphorylation at Ser172 (GQLVRNDsLWHRSDS), Ser155 (GRLKRERsMSENAVR), Ser275 (DNVRYGIsNIDTTIE).
  Evidence (PMID 34010649): The mitochondrial fission factor (MFF), the main mitochondrial receptor for the Dynamin-related protein 1 (DRP1), is directly phosphorylated by Protein Kinase D (PKD) specifically during mitosis. PKD-dependent MFF phosphorylation is required and sufficient for mitochondrial fission in mitotic but not in interphasic cells. PKD directly phosphorylates MFF on serines 155, 172, and 275
  Evidence (PMID 34010649; Homo sapiens, HEK-293T cell): PKD directly phosphorylates MFF on serines 155, 172, and 275
4. PRKD2 (Serine/threonine-protein kinase D2) up-regulates the activity of MFF by phosphorylation at Ser155 (GRLKRERsMSENAVR), Ser172 (GQLVRNDsLWHRSDS), Ser275 (DNVRYGIsNIDTTIE).
  Evidence (PMID 34010649): The mitochondrial fission factor (MFF), the main mitochondrial receptor for the Dynamin-related protein 1 (DRP1), is directly phosphorylated by Protein Kinase D (PKD) specifically during mitosis. PKD-dependent MFF phosphorylation is required and sufficient for mitochondrial fission in mitotic but not in interphasic cells. PKD directly phosphorylates MFF on serines 155, 172, and 275
5. PRKD3 (Serine/threonine-protein kinase D3) up-regulates the activity of MFF by phosphorylation at Ser275 (DNVRYGIsNIDTTIE), Ser172 (GQLVRNDsLWHRSDS), Ser155 (GRLKRERsMSENAVR).
  Evidence (PMID 34010649): The mitochondrial fission factor (MFF), the main mitochondrial receptor for the Dynamin-related protein 1 (DRP1), is directly phosphorylated by Protein Kinase D (PKD) specifically during mitosis. PKD-dependent MFF phosphorylation is required and sufficient for mitochondrial fission in mitotic but not in interphasic cells. PKD directly phosphorylates MFF on serines 155, 172, and 275